Pathway figure: Dietary fiber regulates bone health through modulating osteoblast function
Paper: Dietary fiber derived short-chain fatty acids as a critical driver of the gut–bone axis in animal bone health: A review. Zeshan Zulfiqar, et al. Anim Nutr. 2025 Sep;22(NA). PMC12391820, F3
Candidate Homo sapiens genes, from OCR of the figure and alias matching: CHUK, NFKBIA, RELA, TNF, VDR, IGF1, CD4, FGF23, CD28, IL1B, NLRP3

Caption: Dietary fiber regulates bone health through modulating osteoblast function. In the gut, dietary fiber undergoes fermentation, yielding short-chain fatty acids (SCFAs). These SCFAs suppress the NF-κB signaling pathway by upregulating NF-κBIA, an inhibitor of NF-κB. This upregulation prevents the activation of NF-κB, subsequently inhibiting the transcription of inflammatory cytokines such as IL-1β, IL-18, and NLRP3, which in turn reduces systemic inflammation. Moreover, SCFAs activate the TGF-β, NFAT, and SMAD signaling pathways. The activation of the TGF-β pathway leads to the phosphorylation and activation of SMAD proteins, which then translocate to the nucleus and bind to specific DNA sequences to promote gene expression. Meanwhile, the activation of NFAT allows it to enter the nucleus and cooperate with other transcription factors. Through the coordinated action of these pathways, the expression of WNT10b, a key factor in osteogenesis, is promoted. WNT10b then initiates a cascade of events that enhance osteoblast differentiation and function, thereby limiting inflammation-related bone loss and tipping the balance in favor of bone formation over resorption. Ultimately, this regulatory process reduces osteoclast-mediated apoptosis, contributing to enhanced bone strength and density. NF-κB = nuclear factor-kappa B; NF-κBIA = nuclear factor-kappa B inhibitor alpha; IL-1β = interleukin-1β; IL-18 = interleukin-18; NLRP3 = nucleotide-binding domain; leucine-rich-containg pyrin domain-containing-3; WNT10b = wingless-related integration site 10b; TGF-β = transforming growth factor-β; NFAT = nuclear factor of activated T-cells; SMAD = mother against decapentalgic; FFAR = free fatty acid receptor; CHUK = conserved helix-loop-ubiquitous kinase; RELA = v-rel avian reticuloendotheliosis viral oncogene homolog A; OC = osteoclast; OB = osteoblast; LPS = lipopolysaccharide; TNF = tumor necrosis factor; HDAC = histone deacetylase; DC = dendritic cell; AP-1-MT = activator Protein-1–driven reporter construct; GPR43 = G-coupled protein receptor 43; 5-HT = 5-hydroxytryptamine; htr1b = 5-hydroxytryptamine receptor 1B; PKA = protein kinase A; CREP = CAMP response element binding protein; CycD = cyclin D; VDR = vitamin D receptor; PAMP = pathogen-associated molecular pattern; FGF = fibroblast growth factor; CTL = cytotoxic T lymphocytes, TLR = Toll like receptor; IGF-1 = insulin like growth factor-1
